Increased, cyclic adenosine monophosphate leads to Reduced, Meiotic prophase I/metaphase I transition, oocyte
Key event relationship 696, AOP-Wiki
Upstream event: Increased, cyclic adenosine monophosphate
Downstream event: Reduced, Meiotic prophase I/metaphase I transition, oocyte

Part of:
- Cyclooxygenase inhibition leading to reproductive dysfunction via interference with meiotic prophase I /metaphase I transition (AOP 102)